One subsystem of hanpo-GEM, a genome-scale metabolic model of Ogataea polymorpha: 133 reactions and 114 genes.

1. 2-deoxy-D-arabino-heptulosonate 7-phosphate synthetase, EC 2.5.1.54
   D-erythrose 4-phosphate + H2O + phosphoenolpyruvate -> 7-phospho-2-dehydro-3-deoxy-D-arabino-heptonic acid + phosphate  (mitochondrion)
   Genes: Hanpo2_50451 or Hanpo2_82913

2. 2-methylcitrate synthase, EC 2.3.3.1
   H2O + oxaloacetate + propionyl-CoA -> 2-methylcitrate + CoA + H+  (mitochondrion)
   Genes: Hanpo2_16058
   Evidence: PMID 16332871

3. 2-oxo-4-methyl-3-carboxypentanoate decarboxylation, EC 2.6.1.42
   (2S)-2-isopropyl-3-oxosuccinate + H+ -> 4-methyl-2-oxopentanoate + CO2  (mitochondrion)
   Genes: Hanpo2_15169

4. leucine transaminase, EC 2.6.1.42
   2-oxoglutarate + L-leucine <-> 4-methyl-2-oxopentanoate + L-glutamate  (mitochondrion)
   Genes: Hanpo2_15169
   Evidence: PMID 8798704

5. acteylornithine transaminase, EC 2.6.1.11
   2-acetamido-5-oxopentanoate + L-glutamate -> 2-oxoglutarate + N(2)-acetyl-L-ornithine  (mitochondrion)
   Genes: Hanpo2_97907

6. isoleucine transaminase, EC 2.6.1.42
   2-oxoglutarate + L-isoleucine <-> (S)-3-methyl-2-oxopentanoate + L-glutamate  (mitochondrion)
   Genes: Hanpo2_15169
   Evidence: PMID 8798704

7. aspartate transaminase, EC 2.6.1.1
   L-glutamate + oxaloacetate -> 2-oxoglutarate + L-aspartate  (mitochondrion)
   Genes: Hanpo2_15884 or Hanpo2_96725
   Evidence: PMID 1482685

8. L-alanine transaminase, EC 2.6.1.2
   2-oxoglutarate + L-alanine <-> L-glutamate + pyruvate  (mitochondrion)
   Genes: Hanpo2_13274

9. N-acteylglutamate synthase, EC 2.3.1.1, 2.3.1.35
   acetyl-CoA + L-glutamate <-> CoA + H+ + N-acetyl-L-glutamate  (mitochondrion)
   Genes: Hanpo2_93702

10. acetylglutamate kinase, EC 1.2.1.38, 2.7.2.8
   ATP + N-acetyl-L-glutamate -> ADP + N-acetyl-L-gamma-glutamyl phosphate  (mitochondrion)
   Genes: Hanpo2_16445

11. N-acetyl-g-glutamyl-phosphate reductase, EC 1.2.1.38, 2.7.2.8
   H+ + N-acetyl-L-gamma-glutamyl phosphate + NADPH -> 2-acetamido-5-oxopentanoate + NADP(+) + phosphate  (mitochondrion)
   Genes: Hanpo2_16445

12. isocitrate dehydrogenase, EC 1.1.1.42
   isocitrate + NADP(+) -> 2-oxoglutarate + CO2 + NADPH  (mitochondrion)
   Genes: Hanpo2_16487 or Hanpo2_75230
   Evidence: PMID 1989987, 8099357

13. L-erythro-4-hydroxyglutamate:2-oxoglutarate aminotransferase, EC 2.6.1.1
   2-oxoglutarate + erythro-4-hydroxy-L-glutamic acid -> 4-hydroxy-2-oxoglutarate + L-glutamate  (mitochondrion)
   Genes: Hanpo2_15884 or Hanpo2_96725

14. ornithine transacetylase, EC 2.3.1.1, 2.3.1.35
   L-glutamate + N(2)-acetyl-L-ornithine -> N-acetyl-L-glutamate + ornithine  (mitochondrion)
   Genes: Hanpo2_93702

15. valine transaminase, mitochondiral, EC 2.6.1.42
   2-oxoglutarate + L-valine <-> 3-methyl-2-oxobutanoate + L-glutamate  (mitochondrion)
   Genes: Hanpo2_15169
   Evidence: PMID 9748245

16. 2-isopropylmalate synthase, EC 2.3.3.13
   3-methyl-2-oxobutanoate + acetyl-CoA + H2O -> 2-isopropylmalate + CoA + H+  (mitochondrion)
   Genes: Hanpo2_17174 or Hanpo2_95776
   Evidence: PMID 6090272

17. homocitrate synthase, EC 2.3.3.14
   2-oxoglutarate + acetyl-CoA + H2O -> CoA + H+ + homocitrate  (mitochondrion)
   Genes: Hanpo2_17183 or Hanpo2_84565

18. 2-methylcitrate dehydratase, EC 4.2.1.36
   homocitrate <-> but-1-ene-1,2,4-tricarboxylic acid + H2O  (mitochondrion)
   Genes: Hanpo2_91171
   Evidence: PMID 5908136

19. homoacontinate hydratase, EC 4.2.1.36
   but-1-ene-1,2,4-tricarboxylic acid + H2O <-> homoisocitrate  (mitochondrion)
   Genes: Hanpo2_17490 or Hanpo2_86856 or Hanpo2_91171
   Evidence: PMID 2507177

20. homoisocitrate dehydrogenase, EC 1.1.1.87
   homoisocitrate + NAD -> 2-oxoadipic acid + CO2 + H+ + NADH  (mitochondrion)
   Genes: Hanpo2_17429 or Hanpo2_92893 or Hanpo2_95351
   Evidence: PMID 10714900

21. 2-aceto-2-hydroxybutanoate synthase, EC 2.2.1.6
   2-oxobutanoate + H+ + pyruvate -> (S)-2-acetyl-2-hydroxybutanoate + CO2  (mitochondrion)
   Genes: (Hanpo2_15610 and Hanpo2_15448) or Hanpo2_15448
   Evidence: PMID 8972574

22. ketol-acid reductoisomerase (2-aceto-2-hydroxybutanoate), EC 1.1.1.86
   (S)-2-acetyl-2-hydroxybutanoate + H+ + NADPH -> (2R,3R)-2,3-dihydroxy-3-methylpentanoate + NADP(+)  (mitochondrion)
   Genes: Hanpo2_44799
   Evidence: PMID 3027658

23. dihydroxy-acid dehydratase (2,3-dihydroxy-3-methylpentanoate), EC 4.2.1.9
   (2R,3R)-2,3-dihydroxy-3-methylpentanoate -> (S)-3-methyl-2-oxopentanoate + H2O  (mitochondrion)
   Genes: Hanpo2_103051
   Evidence: PMID 14576278

24. acetolactate synthase, EC 2.2.1.6
   H+ + 2 pyruvate -> 2-acetyllactic acid + CO2  (mitochondrion)
   Genes: (Hanpo2_15610 and Hanpo2_15448) or Hanpo2_15448
   Evidence: PMID 8972574

25. acetohydroxy acid isomeroreductase, EC 1.1.1.86
   2-acetyllactic acid + H+ + NADPH -> (R)-2,3-dihydroxy-3-methylbutanoate + NADP(+)  (mitochondrion)
   Genes: Hanpo2_44799
   Evidence: PMID 8972574

26. dihydroxy-acid dehydratase (2,3-dihydroxy-3-methylbutanoate), EC 4.2.1.9
   (R)-2,3-dihydroxy-3-methylbutanoate -> 3-methyl-2-oxobutanoate + H2O  (mitochondrion)
   Genes: Hanpo2_103051
   Evidence: PMID 14576278

27. 3-isopropylmalate dehydratase, EC 4.2.1.33
   (2R,3S)-3-isopropylmalate <-> 2-isopropylmaleic acid + H2O  (cytoplasm)
   Genes: Hanpo2_81353
   Evidence: PMID 3071717

28. 2-isopropylmalate hydratase, EC 4.2.1.33
   2-isopropylmaleic acid + H2O <-> 2-isopropylmalate  (cytoplasm)
   Genes: Hanpo2_81353
   Evidence: PMID 3071717

29. 3-isopropylmalate dehydrogenase, EC 1.1.1.85
   (2R,3S)-3-isopropylmalate + NAD -> (2S)-2-isopropyl-3-oxosuccinate + H+ + NADH  (cytoplasm)
   Genes: Hanpo2_17429
   Evidence: PMID 6297759

30. 2-oxo-4-methyl-3-carboxypentanoate decarboxylation, EC 2.6.1.42
   (2S)-2-isopropyl-3-oxosuccinate + H+ -> 4-methyl-2-oxopentanoate + CO2  (cytoplasm)
   Genes: Hanpo2_15169

31. leucine transaminase, EC 2.6.1.42
   2-oxoglutarate + L-leucine <-> 4-methyl-2-oxopentanoate + L-glutamate  (cytoplasm)
   Genes: Hanpo2_15169
   Evidence: PMID 9748245

32. 2-aminoadipate transaminase, EC 2.6.1.39, 2.6.1.57, 2.6.1.7
   2-oxoadipic acid + L-glutamate <-> 2-oxoglutarate + L-2-aminoadipate  (cytoplasm)
   Genes: Hanpo2_100208 or Hanpo2_15646 or Hanpo2_17449 or Hanpo2_81781 or Hanpo2_98096
   Evidence: PMID 10714900, 19342587

33. aspartate transaminase, EC 2.6.1.1
   2-oxoglutarate + L-aspartate <-> L-glutamate + oxaloacetate  (cytoplasm)
   Genes: Hanpo2_15884 or Hanpo2_96725
   Evidence: PMID 1859361

34. glutamate 5-kinase, EC 2.7.2.11
   ATP + L-glutamate -> ADP + L-gamma-glutamyl phosphate  (cytoplasm)
   Genes: Hanpo2_44689

35. glutamate-5-semialdehyde dehydrogenase, EC 1.2.1.41
   H+ + L-gamma-glutamyl phosphate + NADPH -> L-glutamic 5-semialdehyde + NADP(+) + phosphate  (cytoplasm)
   Genes: Hanpo2_16996

36. isocitrate dehydrogenase (NADP), EC 1.1.1.42
   isocitrate + NADP(+) <-> 2-oxoglutarate + CO2 + NADPH  (cytoplasm)
   Genes: Hanpo2_16487 or Hanpo2_75230
   Evidence: PMID 9175438

37. glutamate synthase (NADH2), EC 1.4.1.14
   2-oxoglutarate + H+ + L-glutamine + NADH -> 2 L-glutamate + NAD  (cytoplasm)
   Genes: Hanpo2_16907
   Evidence: PMID 9657994

38. glutamine synthetase, EC 6.3.1.2
   ammonium + ATP + L-glutamate -> ADP + H+ + L-glutamine + phosphate  (cytoplasm)
   Genes: Hanpo2_15336
   Evidence: PMID 9611819

39. anthranilate synthase, EC 4.1.3.27
   chorismate + L-glutamine -> anthranilate + H+ + L-glutamate + pyruvate  (cytoplasm)
   Genes: Hanpo2_17033 and Hanpo2_16316
   Evidence: PMID 8001582

40. anthranilate phosphoribosyltransferase, EC 2.4.2.18
   anthranilate + PRPP -> diphosphate + N-(5-phospho-beta-D-ribosyl)anthranilate  (cytoplasm)
   Genes: Hanpo2_77840

41. phosphoribosylanthranilate isomerase, EC 5.3.1.24
   N-(5-phospho-beta-D-ribosyl)anthranilate -> 1-(2-carboxyphenylamino)-1-deoxy-D-ribulose 5-phosphate  (cytoplasm)
   Genes: Hanpo2_81232
   Evidence: PMID 348687

42. indole-3-glycerol-phosphate synthase, EC 4.1.1.48, 4.1.3.27
   1-(2-carboxyphenylamino)-1-deoxy-D-ribulose 5-phosphate + H+ -> 1-C-(indol-3-yl)glycerol 3-phosphate + CO2 + H2O  (cytoplasm)
   Genes: Hanpo2_16316
   Evidence: PMID 6323449

43. tryptophan synthase (indoleglycerol phosphate), EC 4.2.1.20
   1-C-(indol-3-yl)glycerol 3-phosphate + L-serine -> glyceraldehyde 3-phosphate + H2O + L-tryptophan  (cytoplasm)
   Genes: Hanpo2_17363
   Evidence: PMID 6342605

44. fructose-bisphosphate aldolase, EC 4.1.2.13
   D-fructose 1,6-bisphosphate <-> dihydroxyacetone phosphate + glyceraldehyde 3-phosphate  (cytoplasm)
   Genes: Hanpo2_100096
   Evidence: PMID 8435847

45. D-fructose 1-phosphate D-glyceraldehyde-3-phosphate-lyase, EC 4.1.2.13
   D-fructose 1-phosphate <-> D-glyceraldehyde + dihydroxyacetone phosphate  (cytoplasm)
   Genes: Hanpo2_100096

46. sedoheptulose 1,7-bisphosphate D-glyceraldehyde-3-phosphate-lyase, EC 4.1.2.13
   sedoheptulose 1,7-bisphosphate <-> D-erythrose 4-phosphate + dihydroxyacetone phosphate  (cytoplasm)
   Genes: Hanpo2_100096

47. 3-deoxy-D-arabino-heptulosonate 7-phosphate synthetase, EC 2.5.1.54
   D-erythrose 4-phosphate + H2O + phosphoenolpyruvate -> 7-phospho-2-dehydro-3-deoxy-D-arabino-heptonic acid + phosphate  (cytoplasm)
   Genes: Hanpo2_50451 or Hanpo2_82913
   Evidence: PMID 2880280

48. 3-dehydroquinate synthase, EC 1.1.1.25, 2.5.1.19, 2.7.1.71, 4.2.1.10, 4.2.3.4
   7-phospho-2-dehydro-3-deoxy-D-arabino-heptonic acid -> 3-dehydroquinate + phosphate  (cytoplasm)
   Genes: Hanpo2_15984
   Evidence: PMID 6355828

49. 3-dehydroquinate dehydratase, EC 1.1.1.25, 2.5.1.19, 2.7.1.71, 4.2.1.10, 4.2.3.4
   3-dehydroquinate -> 3-dehydroshikimate + H2O  (cytoplasm)
   Genes: Hanpo2_15984

50. shikimate dehydrogenase, EC 1.1.1.25, 2.5.1.19, 2.7.1.71, 4.2.1.10, 4.2.3.4
   3-dehydroshikimate + H+ + NADPH -> NADP(+) + shikimate  (cytoplasm)
   Genes: Hanpo2_15984
   Evidence: PMID 6355828

51. shikimate kinase, EC 1.1.1.25, 2.5.1.19, 2.7.1.71, 4.2.1.10, 4.2.3.4
   ATP + shikimate -> 3-phosphoshikimic acid + ADP + H+  (cytoplasm)
   Genes: Hanpo2_15984
   Evidence: PMID 6355828

52. 3-phosphoshikimate 1-carboxyvinyltransferase, EC 1.1.1.25, 2.5.1.19, 2.7.1.71, 4.2.1.10, 4.2.3.4
   3-phosphoshikimic acid + phosphoenolpyruvate -> 5-O-(1-carboxyvinyl)-3-phosphoshikimic acid + phosphate  (cytoplasm)
   Genes: Hanpo2_15984
   Evidence: PMID 6355828

53. chorismate synthase, EC 4.2.3.5
   5-O-(1-carboxyvinyl)-3-phosphoshikimic acid -> chorismate + phosphate  (cytoplasm)
   Genes: Hanpo2_48315
   Evidence: PMID 8971708

54. chorismate mutase, EC 5.4.99.5
   chorismate -> prephenate  (cytoplasm)
   Genes: Hanpo2_16504
   Evidence: PMID 3027508

55. prephenate dehydratase, EC 4.2.1.51
   H+ + prephenate -> CO2 + H2O + keto-phenylpyruvate  (cytoplasm)
   Genes: PHA2
   Evidence: PMID 7502583

56. phenylalanine transaminase, EC 2.6.1.39, 2.6.1.57
   2-oxoglutarate + L-phenylalanine <-> keto-phenylpyruvate + L-glutamate  (cytoplasm)
   Genes: Hanpo2_17449 or Hanpo2_98096 or OLD_rhto_RHTO_01136
   Evidence: PMID 9491082, 9491083

57. histidinol-phosphate transaminase, EC 2.6.1.9
   3-(imidazol-4-yl)-2-oxopropyl dihydrogen phosphate + L-glutamate -> 2-oxoglutarate + L-histidinol phosphate  (cytoplasm)
   Genes: Hanpo2_102119

58. isoleucine transaminase, EC 2.6.1.42
   2-oxoglutarate + L-isoleucine <-> (S)-3-methyl-2-oxopentanoate + L-glutamate  (cytoplasm)
   Genes: Hanpo2_15169
   Evidence: PMID 8798704

59. phosphoserine transaminase, EC 2.6.1.52
   3-phospho-hydroxypyruvate + L-glutamate -> 2-oxoglutarate + 3-phospho-serine  (cytoplasm)
   Genes: Hanpo2_87507
   Evidence: PMID 8017107

60. L-erythro-4-hydroxyglutamate:2-oxoglutarate aminotransferase, EC 2.6.1.1
   2-oxoglutarate + erythro-4-hydroxy-L-glutamic acid -> 4-hydroxy-2-oxoglutarate + L-glutamate  (cytoplasm)
   Genes: Hanpo2_15884 or Hanpo2_96725

61. saccharopine dehydrogenase (NADP, L-glutamate forming), EC 1.5.1.10
   H+ + L-allysine + L-glutamate + NADPH -> H2O + L-saccharopine + NADP(+)  (cytoplasm)
   Genes: Hanpo2_77849
   Evidence: PMID 3123231

62. saccharopine dehydrogenase (NAD, L-lysine forming), EC 1.5.1.7
   H2O + L-saccharopine + NAD -> 2-oxoglutarate + H+ + L-lysine + NADH  (cytoplasm)
   Genes: Hanpo2_103592
   Evidence: PMID 3928261

63. tryptophan transaminase, EC 2.6.1.39, 2.6.1.57
   2-oxoglutarate + L-tryptophan -> indole-3-pyruvate + L-glutamate  (cytoplasm)
   Genes: Hanpo2_17449 or Hanpo2_98096 or OLD_rhto_RHTO_01136
   Evidence: PMID 9491082, 9491083

64. tyrosine transaminase, EC 2.6.1.39, 2.6.1.57
   3-(4-hydroxyphenyl)pyruvate + L-glutamate <-> 2-oxoglutarate + L-tyrosine  (cytoplasm)
   Genes: Hanpo2_17449 or Hanpo2_98096 or OLD_rhto_RHTO_01136
   Evidence: PMID 9491082, 9491083

65. valine transaminase, EC 2.6.1.42
   2-oxoglutarate + L-valine <-> 3-methyl-2-oxobutanoate + L-glutamate  (cytoplasm)
   Genes: Hanpo2_15169
   Evidence: PMID 9748245

66. 2-isopropylmalate synthase, EC 2.3.3.13
   3-methyl-2-oxobutanoate + acetyl-CoA + H2O -> 2-isopropylmalate + CoA + H+  (cytoplasm)
   Genes: Hanpo2_17174 or Hanpo2_95776
   Evidence: PMID 6090272

67. phosphoserine phosphatase (L-serine), EC 3.1.3.3
   3-phospho-serine + H2O -> L-serine + phosphate  (cytoplasm)
   Genes: Hanpo2_15453
   Evidence: PMID 1326413

68. cystathionine beta-synthase, EC 4.2.1.22
   L-homocysteine + L-serine -> H2O + L-cystathionine  (cytoplasm)
   Genes: Hanpo2_103496 or Hanpo2_23954
   Evidence: PMID 10766767

69. cystathionine b-lyase, EC 4.4.1.8
   H2O + L-cystathionine -> ammonium + L-homocysteine + pyruvate  (cytoplasm)
   Genes: Hanpo2_47169
   Evidence: PMID 10922376

70. 5-methyltetrahydropteroyltriglutamate-homocysteine S-methyltransferase, EC 2.1.1.14
   5-methyltetrahydropteroyltri-L-glutamic acid + L-homocysteine -> L-methionine + tetrahydropteroyltri-L-glutamic acid  (cytoplasm)
   Genes: Hanpo2_17032
   Evidence: PMID 3542720

71. methionine adenosyltransferase, EC 2.5.1.6
   ATP + H2O + L-methionine -> diphosphate + phosphate + S-adenosyl-L-methionine  (cytoplasm)
   Genes: Hanpo2_9131
   Evidence: PMID 194884

72. methionine synthase, EC 2.1.1.14
   5-methyltetrahydrofolate + L-homocysteine -> H+ + L-methionine + THF  (cytoplasm)
   Genes: Hanpo2_17032
   Evidence: PMID 16083849

73. glycine hydroxymethyltransferase, EC 2.1.2.1
   L-serine + THF <-> 5,10-methylenetetrahydrofolate + H2O + L-glycine  (cytoplasm)
   Genes: Hanpo2_16103 or Hanpo2_24994
   Evidence: PMID 8852837

74. pyruvate carboxylase, EC 6.4.1.1
   ATP + bicarbonate + pyruvate -> ADP + H+ + oxaloacetate + phosphate  (cytoplasm)
   Genes: Hanpo2_87688 or Hanpo2_93142 or Hanpo2_98553

75. cystathionine g-lyase, EC 4.4.1.1
   H2O + L-cystathionine -> 2-oxobutanoate + ammonium + L-cysteine  (cytoplasm)
   Genes: Hanpo2_47169 or OLD_rhto_RHTO_01498
   Evidence: PMID 1577698

76. cystathionine gamma-synthase, EC 2.5.1.48
   L-cysteine + O-acetyl-L-homoserine -> acetate + H+ + L-cystathionine  (cytoplasm)
   Genes: Hanpo2_15783
   Evidence: PMID 10821189

77. O-succinylhomoserine lyase (L-cysteine), EC 4.4.1.1
   L-cysteine + O-succinyl-L-homoserine <-> H+ + L-cystathionine + succinate  (cytoplasm)
   Genes: Hanpo2_15783 or Hanpo2_47169 or OLD_rhto_RHTO_01498
   Evidence: PMID 8511969

78. histidinol-phosphatase, EC 3.1.3.15
   H2O + L-histidinol phosphate -> L-histidinol + phosphate  (cytoplasm)
   Genes: Hanpo2_75409

79. histidinol dehydrogenase, EC 1.1.1.23, 3.5.4.19, 3.6.1.31
   H2O + L-histidinol + 2 NAD -> 3 H+ + L-histidine + 2 NADH  (cytoplasm)
   Genes: Hanpo2_85162

80. transaldolase, EC 2.2.1.2
   glyceraldehyde 3-phosphate + sedoheptulose 7-phosphate <-> D-erythrose 4-phosphate + D-fructose 6-phosphate  (cytoplasm)
   Genes: Hanpo2_17502 or Hanpo2_17504
   Evidence: PMID 8300619

81. transketolase 2, EC 2.2.1.1
   D-erythrose 4-phosphate + D-xylulose 5-phosphate <-> D-fructose 6-phosphate + glyceraldehyde 3-phosphate  (cytoplasm)
   Genes: Hanpo2_103232 or Hanpo2_16032 or Hanpo2_95557

82. phosphofructokinase, EC 2.7.1.11
   ATP + D-fructose 6-phosphate -> ADP + D-fructose 1,6-bisphosphate + H+  (cytoplasm)
   Genes: (Hanpo2_15722 or Hanpo2_16992) or ((Hanpo2_15722 or Hanpo2_16992) and (Hanpo2_15722 or Hanpo2_16992))
   Evidence: PMID 3007939

83. glyceraldehyde-3-phosphate dehydrogenase, EC 1.2.1.12
   glyceraldehyde 3-phosphate + NAD + phosphate <-> 1,3-bisphospho-D-glycerate + H+ + NADH  (cytoplasm)
   Genes: Hanpo2_89929 or OLD_rhto_RHTO0S_19e00408g
   Evidence: PMID 3905788

84. diphosphoglyceromutase, EC 5.4.2.11
   1,3-bisphospho-D-glycerate <-> 2,3-bisphospho-D-glyceric acid + H+  (cytoplasm)
   Genes: Hanpo2_11645 or Hanpo2_82924 or OLD_rhto_RHTO_04793
   Evidence: PMID 6313356

85. phosphoglycerate kinase, EC 2.7.2.3
   1,3-bisphospho-D-glycerate + ADP <-> 3-phosphonato-D-glycerate(3-) + ATP  (cytoplasm)
   Genes: Hanpo2_102344 or OLD_rhto_RHTO0S_30e00254g
   Evidence: PMID 6347186

86. phosphoglycerate dehydrogenase, EC 1.1.1.399, 1.1.1.95
   3-phosphonato-D-glycerate(3-) + NAD -> 3-phospho-hydroxypyruvate + H+ + NADH  (cytoplasm)
   Genes: Hanpo2_17060 or OLD_rhto_RHTO_07093
   Evidence: PMID 12525494

87. phosphoglycerate mutase, EC 5.4.2.11
   3-phosphonato-D-glycerate(3-) <-> 2-phospho-D-glyceric acid  (cytoplasm)
   Genes: Hanpo2_11645 or Hanpo2_15189 or Hanpo2_82924 or OLD_rhto_RHTO_04793
   Evidence: PMID 3033435

88. enolase, EC 4.2.1.11
   2-phospho-D-glyceric acid <-> H2O + phosphoenolpyruvate  (cytoplasm)
   Genes: Hanpo2_25347
   Evidence: PMID 7520111

89. pyruvate kinase, EC 2.7.1.40
   ADP + H+ + phosphoenolpyruvate -> ATP + pyruvate  (cytoplasm)
   Genes: Hanpo2_15725
   Evidence: PMID 6185493

90. transketolase 1, EC 2.2.1.1
   D-xylulose 5-phosphate + ribose-5-phosphate <-> glyceraldehyde 3-phosphate + sedoheptulose 7-phosphate  (cytoplasm)
   Genes: Hanpo2_103232 or Hanpo2_16032 or Hanpo2_95557
   Evidence: PMID 8268320

91. triose-phosphate isomerase, EC 5.3.1.1
   dihydroxyacetone phosphate <-> glyceraldehyde 3-phosphate  (cytoplasm)
   Genes: Hanpo2_44849
   Evidence: PMID 6759603

92. phosphofructokinase (s7p), EC 2.7.1.11
   ATP + sedoheptulose 7-phosphate -> ADP + H+ + sedoheptulose 1,7-bisphosphate  (cytoplasm)
   Genes: (Hanpo2_15722 or Hanpo2_16992) or ((Hanpo2_15722 or Hanpo2_16992) and (Hanpo2_15722 or Hanpo2_16992))

93. sedoheptulose bisphosphatase, EC 3.1.3.37
   sedoheptulose 1,7-bisphosphate -> phosphate + sedoheptulose 7-phosphate  (cytoplasm)
   Genes: Hanpo2_98346
   Evidence: PMID 21663798, 22672422

94. Imidazole-glycerol-3-phosphate synthase, EC 2.4.2.-, 4.1.3.-
   5-[(5-phospho-1-deoxy-D-ribulos-1-ylamino)methylideneamino]-1-(5-phospho-D-ribosyl)imidazole-4-carboxamide + L-glutamine -> AICAR + D-erythro-1-(imidazol-4-yl)glycerol 3-phosphate + H+ + L-glutamate  (cytoplasm)
   Genes: Hanpo2_94646

95. imidazoleglycerol-phosphate dehydratase, EC 4.2.1.19
   D-erythro-1-(imidazol-4-yl)glycerol 3-phosphate -> 3-(imidazol-4-yl)-2-oxopropyl dihydrogen phosphate + H2O  (cytoplasm)
   Genes: Hanpo2_5846

96. L-aminoadipate-semialdehyde dehydrogenase (NADPH), EC 1.2.1.31, 1.2.1.95, 2.7.8.7
   ATP + H+ + L-2-aminoadipate + NADPH -> AMP + diphosphate + L-allysine + NADP(+)  (cytoplasm)
   Genes: Hanpo2_15468 and OLD_sce_YGL154C
   Evidence: PMID 3928261

97. 4-hydroxy-L-threonine synthase, EC 4.2.3.1
   4-(phosphonooxy)-L-threonine + H2O -> 4-hydroxy-L-threonine + phosphate  (cytoplasm)
   Genes: Hanpo2_15166
   Evidence: PMID 8082795

98. aspartate kinase, EC 2.7.2.4
   ATP + L-aspartate -> 4-phospho-L-aspartate + ADP  (cytoplasm)
   Genes: Hanpo2_76258
   Evidence: PMID 9315655

99. aspartate-semialdehyde dehydrogenase, EC 1.2.1.11
   4-phospho-L-aspartate + H+ + NADPH -> L-aspartate 4-semialdehyde + NADP(+) + phosphate  (cytoplasm)
   Genes: Hanpo2_17263
   Evidence: PMID 2570346

100. homoserine dehydrogenase (NADH), EC 1.1.1.3
   H+ + L-aspartate 4-semialdehyde + NADH -> L-homoserine + NAD  (cytoplasm)
   Genes: Hanpo2_15378
   Evidence: PMID 8500624, 11341914

101. homoserine kinase, EC 2.7.1.39
   ATP + L-homoserine -> ADP + H+ + O-phospho-L-homoserine  (cytoplasm)
   Genes: Hanpo2_74411
   Evidence: PMID 8973190

102. threonine synthase, EC 4.2.3.1
   H2O + O-phospho-L-homoserine -> L-threonine + phosphate  (cytoplasm)
   Genes: Hanpo2_15166
   Evidence: PMID 8082795

103. threonine aldolase, EC 4.1.2.48
   L-threonine -> acetaldehyde + L-glycine  (cytoplasm)
   Genes: Hanpo2_16983 or Hanpo2_45989
   Evidence: PMID 9151955

104. homoserine dehydrogenase (NADP), EC 1.1.1.3
   H+ + L-aspartate 4-semialdehyde + NADPH -> L-homoserine + NADP(+)  (cytoplasm)
   Genes: Hanpo2_15378
   Evidence: PMID 8500624

105. citrate synthase, EC 2.3.3.1
   acetyl-CoA + H2O + oxaloacetate -> citrate + CoA + H+  (mitochondrion)
   Genes: Hanpo2_16058
   Evidence: PMID 9140965

106. citrate to cis-aconitate(3-), EC 4.2.1.3
   citrate <-> cis-aconitate + H2O  (mitochondrion)
   Genes: Hanpo2_17490 or Hanpo2_86856
   Evidence: PMID 21623372

107. cis-aconitate(3-) to isocitrate, EC 4.2.1.3
   cis-aconitate + H2O <-> isocitrate  (mitochondrion)
   Genes: Hanpo2_17490 or Hanpo2_86856
   Evidence: PMID 21623372

108. isocitrate dehydrogenase (NAD+), EC 1.1.1.41
   isocitrate + NAD -> 2-oxoglutarate + CO2 + NADH  (mitochondrion)
   Genes: (Hanpo2_48849 or Hanpo2_92893) and (Hanpo2_48849 or Hanpo2_92893 or Hanpo2_95351)
   Evidence: PMID 1644826

109. citrate to cis-aconitate(3-), cytoplasmic, EC 4.2.1.3
   citrate <-> cis-aconitate + H2O  (cytoplasm)
   Genes: Hanpo2_17490 or Hanpo2_86856
   Evidence: PMID 15975908

110. cis-aconitate(3-) to isocitrate, EC 4.2.1.3
   cis-aconitate + H2O <-> isocitrate  (cytoplasm)
   Genes: Hanpo2_17490 or Hanpo2_86856
   Evidence: PMID 15975908

111. glycine hydroxymethyltransferase, EC 2.1.2.1
   L-serine + THF <-> 5,10-methylenetetrahydrofolate + H2O + L-glycine  (mitochondrion)
   Genes: Hanpo2_16103 or Hanpo2_24994
   Evidence: PMID 22672422, 8852837

112. homocitrate synthase, EC 2.3.3.14
   2-oxoglutarate + acetyl-CoA + H2O -> CoA + H+ + homocitrate  (nucleus)
   Genes: Hanpo2_17183 or Hanpo2_84565

113. isocitrate dehydrogenase (NADP+), peroxisomal, EC 1.1.1.42
   isocitrate + NADP(+) -> 2-oxoglutarate + CO2 + NADPH  (peroxisome)
   Genes: Hanpo2_16487 or Hanpo2_75230
   Evidence: PMID 9175438

114. aspartate transaminase, EC 2.6.1.1
   2-oxoglutarate + L-aspartate <-> L-glutamate + oxaloacetate  (peroxisome)
   Genes: Hanpo2_15884 or Hanpo2_96725
   Evidence: PMID 9288922

115. tyrosine transaminase, EC 2.6.1.1
   3-(4-hydroxyphenyl)pyruvate + L-glutamate -> 2-oxoglutarate + L-tyrosine  (peroxisome)
   Genes: Hanpo2_15884 or Hanpo2_96725

116. L-erythro-4-hydroxyglutamate:2-oxoglutarate aminotransferase, EC 2.6.1.1
   2-oxoglutarate + erythro-4-hydroxy-L-glutamic acid -> 4-hydroxy-2-oxoglutarate + L-glutamate  (peroxisome)
   Genes: Hanpo2_15884 or Hanpo2_96725

117. citrate synthase, peroxisomal, EC 2.3.3.16
   acetyl-CoA + H2O + oxaloacetate -> citrate + CoA + H+  (peroxisome)
   Genes: Hanpo2_16058
   Evidence: PMID 10587442

118. L-allo-threonine aldolase, EC 4.1.2.48
   L-allothreonine -> acetaldehyde + L-glycine  (cytoplasm)
   Genes: Hanpo2_16983 or Hanpo2_45989
   Evidence: PMID 9151955

119. L-hydroxyproline reductase (NADP), EC 1.5.1.2
   1-pyrroline-3-hydroxy-5-carboxylic acid + 2 H+ + NADPH -> L-proline + NADP(+)  (cytoplasm)
   Genes: Hanpo2_15878

120. L-threonine deaminase, EC 4.3.1.19
   L-threonine -> 2-oxobutanoate + ammonium  (mitochondrion)
   Genes: Hanpo2_15860
   Evidence: PMID 3289762

121. pyrroline-5-carboxylate reductase, EC 1.5.1.2
   1-pyrroline-5-carboxylate + 2 H+ + NADPH -> L-proline + NADP(+)  (cytoplasm)
   Genes: Hanpo2_15878

122. ribose-5-phosphate isomerase, EC 5.3.1.6
   D-ribulose 5-phosphate <-> ribose-5-phosphate  (cytoplasm)
   Genes: Hanpo2_15401 or Hanpo2_6412
   Evidence: PMID 9763699

123. phosphoribosylpyrophosphate synthetase, EC 2.7.6.1
   ATP + ribose-5-phosphate -> AMP + H+ + PRPP  (cytoplasm)
   Genes: ((Hanpo2_101532 or Hanpo2_81312 or Hanpo2_82340 or Hanpo2_91557) and (Hanpo2_101532 or Hanpo2_81312 or Hanpo2_82340 or Hanpo2_91557)) or ((Hanpo2_101532 or Hanpo2_81312 or Hanpo2_82340 or Hanpo2_91557) and (Hanpo2_101532 or Hanpo2_81312 or Hanpo2_82340 or Hanpo2_91557)) or ((Hanpo2_101532 or Hanpo2_81312 or Hanpo2_82340 or Hanpo2_91557) and (Hanpo2_101532 or Hanpo2_81312 or Hanpo2_82340 or Hanpo2_91557)) or ((Hanpo2_101532 or Hanpo2_81312 or Hanpo2_82340 or Hanpo2_91557) and (Hanpo2_101532 or Hanpo2_91557)) or ((Hanpo2_101532 or Hanpo2_81312 or Hanpo2_82340 or Hanpo2_91557) and (Hanpo2_101532 or Hanpo2_91557))
   Evidence: PMID 10212224

124. ATP phosphoribosyltransferase, EC 2.4.2.17
   ATP + PRPP -> 5-phosphoribosyl-ATP + diphosphate  (cytoplasm)
   Genes: Hanpo2_84904

125. phosphoribosyl-ATP pyrophosphatase, EC 1.1.1.23, 3.5.4.19, 3.6.1.31
   5-phosphoribosyl-ATP + H2O -> 1-(5-phosphoribosyl)-5'-AMP + diphosphate + H+  (cytoplasm)
   Genes: Hanpo2_85162

126. phosphoribosyl-AMP cyclohydrolase, EC 1.1.1.23, 3.5.4.19, 3.6.1.31
   1-(5-phosphoribosyl)-5'-AMP + H2O -> 1-(5-phospho-D-ribosyl)-5-[(5-phospho-D-ribosylamino)methylideneamino]imidazole-4-carboxamide  (cytoplasm)
   Genes: Hanpo2_85162
   Evidence: PMID 7049842

127. 1-(5-phosphoribosyl)-5-[(5-phosphoribosylamino)methylideneamino)imidazole-4-carboxamide isomerase, EC 5.3.1.16
   1-(5-phospho-D-ribosyl)-5-[(5-phospho-D-ribosylamino)methylideneamino]imidazole-4-carboxamide -> 5-[(5-phospho-1-deoxy-D-ribulos-1-ylamino)methylideneamino]-1-(5-phospho-D-ribosyl)imidazole-4-carboxamide  (cytoplasm)
   Genes: Hanpo2_76992

128. ribulose 5-phosphate 3-epimerase, EC 5.1.3.1
   D-ribulose 5-phosphate <-> D-xylulose 5-phosphate  (cytoplasm)
   Genes: Hanpo2_48948
   Evidence: PMID 9032985

129. raffinose invertase, EC 5.3.1.16
   raffinose -> D-fructose + melibiose  (extracellular)
   Genes: Hanpo2_76992
   Evidence: PMID 4967422

130. arginase, EC 3.5.3.1
   H2O + L-arginine -> ornithine + urea  (cytoplasm)
   Genes: Hanpo2_16799

131. ornithine carbamoyltransferase, EC 2.1.3.3
   carbamoyl phosphate + ornithine -> H+ + L-citrulline + phosphate  (cytoplasm)
   Genes: Hanpo2_17255

132. argininosuccinate synthase, EC 6.3.4.5
   ATP + L-aspartate + L-citrulline <-> (N(omega)-L-arginino)succinic acid + AMP + diphosphate + H+  (cytoplasm)
   Genes: Hanpo2_16610
   Evidence: PMID 35347

133. argininosuccinate lyase, EC 4.3.2.1
   (N(omega)-L-arginino)succinic acid <-> fumarate + L-arginine  (cytoplasm)
   Genes: Hanpo2_83337

Subsystem: Biosynthesis of amino acids